Coordinated repression of A3B transcription by both E2F4/DREAM and E2F6/PRC1.6 complexes
Characterization of the mechanism by which the RB/E2F pathway controls expression of the cancer genomic DNA deaminase APOBEC3B. Pieter A Roelofs, et al. eLife. 2020;9:e61287. PMC7553775, F7

Transcriptional repression of A3B through the combined activities of E2F4/DREAM and E2F6/PRC1.6 complexes. Other regulatory mechanisms including A3B transcriptional activation by PKC/ncNF-κB signal transduction are not shown. See text for details and discussion.

Text mining of the figure suggests these Homo sapiens genes: L3MBTL2, LIN52, LIN37, RING1, PCGF6, LIN9, YAF2, RYBP, RBBP4, MGA, TFDP1, TFDP2, E2F4, LIN54, E2F6, RBL2, RBL1
